Protective Effects of Velvet Antler Polypeptides on Cyclophosphamide-Induced Myelosuppression in Mouse and Bone Marrow Mesenchymal Stem Cells
Protective Effects of Velvet Antler Polypeptides on Cyclophosphamide-Induced Myelosuppression in Mouse and Bone Marrow Mesenchymal Stem Cells. Fusheng Gao, et al. Nutrients. 2025 Nov;17(21). PMC12608139, F15

Schematic diagram of the mechanism through which VAPs alleviate bone marrow suppression through the Notch1/PI3K/Akt signaling pathway

Possible Homo sapiens genes, matched automatically to the figure's text: HES1, NOTCH1, PTEN, BAX
Possible Mus musculus genes, matched automatically to the figure's text: Hes1, Notch1, Pten, Bax
